Organism: Mus musculus
Source: miRTarBase
Content: experimentally tested microRNA to target interactions; genes are those of the organism named

Weak evidence from HITS-CLIP聽, PMID 24038734 (1):
- Map1b (microtubule-associated protein 1B)

microRNA: hsa-miR-3180-5p
